Data on one enzyme class from the literature (BRENDA)
Reaction: (5Z,8Z,11Z,14Z,17Z)-icosapentaenoate = (5Z,7E,9E,14Z,17Z)-icosapentaenoate
Reaction and mechanism in Ptilota filicina: (5Z,8Z,11Z,14Z,17Z)-icosapentaenoate = (5Z,7E,9E,14Z,17Z)-icosapentaenoate (regio- and stereochemistry of the isomerization reaction, mechanism) [Wise 1994]; (5Z,8Z,11Z,14Z,17Z)-icosapentaenoate = (5Z,7E,9E,14Z,17Z)-icosapentaenoate (mechansim of hydrogen transfers in the isomerization reaction including a diene intermediate) [Wise 1997]
Natural substrates and products in Ptilota filicina: (5Z,8Z,11Z,14Z,17Z)-eicosapentaenoate -> (5Z,7E,9E,14Z,17Z)-eicosapentaenoate (likely the native substrate, biosynthesis of conjugated triene-containing fatty acids) [Wise 1994]; PFI may be part of a stress tolerance mechanism [Zheng 2002b]
Substrates and products in Ptilota filicina: (5Z,8Z,11Z,14Z)-eicosatetraenoate -> (5Z,7E,9E,14Z)-eicosatetraenoate (arachidonate, next best substrate after (5Z,8Z,11Z,14Z,17Z)-eicosapentaenoate, the C11 olefinic position becomes protonated by a solvent-derived proton, mechanism) [Wise 1994]; (5Z,8Z,11Z,14Z)-eicosatetraenoyl methyl ester -> (5Z,7E,9E,14Z,17Z)-eicosapentaenoyl methyl ester (methyl ester of arachidonate) [Wise 1994]; (5Z,8Z,11Z,14Z)-eicosatetraenoyl-N-ethanolamide -> (5Z,7E,9E,14Z)-eicosatetraenoyl-N-ethanolamide (arachidonoylethanolamide) [Wise 1994]; (5Z,8Z,11Z,14Z,17Z)-eicosapentaenoate -> (5Z,7E,9E,14Z,17Z)-eicosapentaenoate (best substrate, likely the native substrate, mechanism) [Wise 1994]; (6Z,9Z,12Z)-octadecatrienoate -> (6Z,8E,10E)-octadecatrienoate (gamma-linolenate, PFI intramolecularly transfers the bis-allylic pro-S hydrogen from the C11 position to the C13 position, the bis-allylic pro-R hydrogen at C8 in gamma-linolenate is lost to the solvent) [Wise 1994]; (9Z,12Z,15Z)-octadecatrienoate -> ? (alpha-linolenate, one-fifth as fast as gamma-linolenate) [Wise 1994]; not: linoleic acid [Wise 1994]; polyunstaurated fatty acid -> ? (PFI catalyzes the formation of conjugated trienes from a variety of polyunsaturated fatty acid precursors, regio- and stereochemistry, enzyme may recognize the protonated from of the substrate) [Wise 1994]; (5Z,8Z,11Z,14Z)-eicosatetraenoyl-N-ethanolamide -> (5Z,7E,9E,14Z)-eicosatetraenoyl-N-ethanolamide (anandamide; product: termed CTA, i.e. conjugated triene anandamide, cannabimimetic substance) [Wise 1996]; polyenoic fatty acid -> ? (PFI is capable of isomerizing the methylene interrupted olefins of a wide range of polyenoic fatty acids into a conjugated triene functionality) [Wise 1996]; (4Z,7Z,10Z,13Z,16Z,19Z)-docosahexenoate -> (4Z,7Z,9E,11E,16Z,19Z)-docosahexenoate (excellent substrate) [Wise 1997]; (5Z,8Z,11Z)-eicosatrienoate -> ? [Wise 1997]; (5Z,8Z,11Z,14Z)-eicosatetraenoate -> (5Z,7E,9E,14Z)-eicosatetraenoate (arachidonic acid) [Wise 1997]; (5Z,8Z,11Z,14Z)-eicosatetraenoyl-N-ethanolamide -> (5Z,7E,9E,14Z)-eicosatetraenoyl-N-ethanolamide (anandamide) [Wise 1997]; (5Z,8Z,11Z,14Z,17Z)-eicosapentaenoate -> (5Z,7E,9E,14Z,17Z)-eicosapentaenoate [Wise 1997, Gerwick 1997]; (6Z,9Z,12Z)-octadecatrienoate -> (6Z,8E,10E)-octadecatrienoate (gamma-linolenic acid) [Wise 1997]; (7Z,10Z,13Z,16Z)-docosatetraenoate -> ? (adrenic acid) [Wise 1997]; (8Z,11Z,14Z)-eicosatrienoate -> ? (dihomo-gamma-linolenic acid, formation of two products: a conjugated triene and a conjugated diene) [Wise 1997]
Substrates and products in Ptilota filicina: (9Z,12Z,15Z)-octadecatrienoate -> ? (alpha-linolenic acid) [Wise 1997]; substrate binding site, PFI preferentially orients the substrate in the catalytic site with respect to the methyl terminus and likely reacts, preferentially, with the protonated form of the substrate, not: linoleic acid [Wise 1997]; (5Z,8Z,11Z,14Z)-eicosatetraenoyl-N-ethanolamide -> (5Z,7E,9E,14Z)-eicosatetraenoyl-N-ethanolamide (anandamide; product: conjugated triene anandamide, cannabimimetic substance) [Gerwick 1997]; (5Z,8Z,11Z,14Z)-eicosatetraenoate -> ? (arachidonic acid, conversion to the conjugated triene) [Zheng 2002b]; (5Z,8Z,11Z,14Z,17Z)-eicosapentaenoate -> (5Z,7E,9E,14Z,17Z)-eicosapentaenoate (the preferred substrates are highly unsaturated free fatty acids such as eicosapentaenoic acid) [Zheng 2002b]; polyenoic fatty acid -> ? (PFI catalyzes the isomerization of a wide range of substrates containing three or more methylene interrupted olefins into a Z,E,E conjugated triene functionality) [Zheng 2002b]; (5Z,8Z,11Z,14Z,17Z)-eicosa-5,8,11,14,17-pentaenoic acid -> (5Z,7Z,9Z,14Z,17Z)-eicosa-5,7,9,14,17-pentaenoic acid [Liavonchanka 2008]
Cofactors in Ptilota filicina: no requirement for molecular oxygen [Wise 1994]; flavin (bound to PFI, cDNA contains a flavin-binding motif near the mature N-terminus) [Zheng 2002b]; flavin [Liavonchanka 2008]
Inhibitors (-) in Ptilota filicina: not inhibited by EDTA, o-phenanthroline, acetylsalicylic acid, baicalein, dipyridamole, eicosatetraynoic acid, esculetin, indomethacin, naproxen, NDGA or SKF-525A [Wise 1994]
KM in Ptilota filicina: 0.0328 mM for (5Z,8Z,11Z,14Z,17Z)-eicosapentaenoate (pH 7.2) [Wise 1994]; 0.0399 mM for (5Z,8Z,11Z,14Z)-eicosatetraenoate (pH 7.2) [Wise 1994]; 0.15 mM for (6Z,9Z,12Z)-octadecatrienoate (pH 7.2) [Wise 1994]; study of the effect of the pH on kinetic parameters with several substrates [Wise 1997]; 0.0019 mM for (4Z,7Z,10Z,13Z,16Z,19Z)-docosahexenoate (pH 7, 22°C) [Wise 1997]; 0.0096 mM for (5Z,8Z,11Z,14Z,17Z)-eicosapentaenoate (pH 7, 22°C) [Wise 1997]; 0.0152 mM for (5Z,8Z,11Z,14Z)-eicosatetraenoyl-N-ethanolamide (pH 9, 22°C) [Wise 1997]; 0.017 mM for (7Z,10Z,13Z,16Z)-docosatetraenoate (pH 7, 22°C) [Wise 1997]; 0.0175 mM for (5Z,8Z,11Z,14Z)-eicosatetraenoyl-N-ethanolamide (pH 7, 22°C) [Wise 1997]; 0.0255 mM for (5Z,8Z,11Z,14Z)-eicosatetraenoate (pH 7, 22°C) [Wise 1997]; 0.0528 mM for (5Z,8Z,11Z)-eicosatrienoate (pH 7, 22°C) [Wise 1997]; 0.15 mM for (6Z,9Z,12Z)-octadecatrienoate [Wise 1997]
kcat in Ptilota filicina: 41 s-1 for (5Z,8Z,11Z,14Z,17Z)-eicosapentaenoate (pH 7.2, assuming one catalytic site per enzyme molecule) [Wise 1994]; 11.6 s-1 for (5Z,8Z,11Z,14Z,17Z)-eicosapentaenoate (assuming one catalytic site per enzyme molecule) [Wise 1997]
Specific activity in Ptilota filicina: 1.06-3.5 µmol/min/mg (pH 7.2, arachidonate as substrate) [Wise 1994]
Post-translational modification in Ptilota filicina: glycoprotein (native PFI is N-glycosylated) [Zheng 2002b]; proteolytic modification (translation of a preprotein containing a signal peptide of 21 amino acids that is removed during maturation) [Zheng 2002b]
Subunits in Ptilota filicina: trimer (3 * 61000, SDS-PAGE, 3 * 58119, mass spectrometry) [Wise 1994]; x * 61000, SDS-PAGE [Wise 1997]; homodimer (2 * 61000, SDS-PAGE, 2 * 55900, sequence calculation including the signal peptide, 2 * 53600, sequence calculation without the signal peptide) [Zheng 2002b]
Molecular weight in Ptilota filicina: 58119 Da (3 * 61000, SDS-PAGE, 3 * 58119, mass spectrometry) [Wise 1994]; 61000 Da (3 * 61000, SDS-PAGE, 3 * 58119, mass spectrometry) [Wise 1994]; 174000 Da (gel filtration) [Wise 1994]; 61000 Da (x * 61000, SDS-PAGE) [Wise 1997]; 53600 Da (2 * 61000, SDS-PAGE, 2 * 55900, sequence calculation including the signal peptide, 2 * 53600, sequence calculation without the signal peptide) [Zheng 2002b]; 55900 Da (2 * 61000, SDS-PAGE, 2 * 55900, sequence calculation including the signal peptide, 2 * 53600, sequence calculation without the signal peptide) [Zheng 2002b]; 61000 Da (2 * 61000, SDS-PAGE, 2 * 55900, sequence calculation including the signal peptide, 2 * 53600, sequence calculation without the signal peptide) [Zheng 2002b]; 125000 Da (sedimentation equilibrium utracentrifugation) [Zheng 2002b]
pH optimum in Ptilota filicina: 4.5 [Wise 1994]; 6.5 (assay at) [Wise 1996, Gerwick 1997]; 6 (below) [Wise 1997]; 7.2 (assay at) [Zheng 2002b]
pH range in Ptilota filicina: 4-8 (there is a 30% increase in rate of product formation from pH 8 to 6.5, from pH 6.5 to 4.5 the apparent velocity increases 2.4fold, below pH 4 the activity slowly decreases) [Wise 1994]; pH-dependence profile of PFI, catalytically active over a wide pH-range with (5Z,8Z,11Z,14Z,17Z)-eicosapentaenoate as substrate [Wise 1997]
Temperature optimum in Ptilota filicina: 22 °C (assay at) [Wise 1997, Zheng 2002b]
pI in Ptilota filicina: 4.5 (isoelectric focusing) [Wise 1994, Wise 1996]; 4.9 (sequence calculation including the signal peptide) [Zheng 2002b]; 4.9 (sequence calculation without the signal peptide) [Zheng 2002b]
pH stability in Ptilota filicina: 4-10 (PFI is relatively stable at these pH extremes) [Wise 1997]
Storage in Ptilota filicina: -20°C, purified PFI, months, stable [Wise 1997, Zheng 2002b]
Cloning in Ptilota filicina: cDNA, expression in Arabidopsis thaliana [Zheng 2002b]
Purification in Ptilota filicina: 102fold [Wise 1994]
Substrates and products in Cutibacterium acnes: linoleic acid -> ? [Liavonchanka 2009]; linoleic acid methyl ester -> (10E,12Z)-octadeca-10,12-dienoic acid methyl ester [Liavonchanka 2009]; linoleoyl-CoA -> (10Z,12Z)-octadeca-10,12-dienoyl-CoA [Liavonchanka 2009]
Cofactors in Cutibacterium acnes: FAD [Liavonchanka 2009]
KM in Cutibacterium acnes: (11S-2H) linoleic acid, 0.00408, wild-type PAI [Liavonchanka 2009]; [11,11-2H2] linoleic acid, 0.00228, wild-type PAI [Liavonchanka 2009]; 0.00482 mM for linoleic acid (wild-type PAI) [Liavonchanka 2009]; 0.02577 mM for linoleic acid (mutant R88S/F193A) [Liavonchanka 2009]; 0.03794 mM for linoleic acid (mutant F193A) [Liavonchanka 2009]; 0.0657 mM for linoleic acid (mutant R88S) [Liavonchanka 2009]
kcat in Cutibacterium acnes: (11S-2H) linoleic acid, 3.51, wild-type PAI [Liavonchanka 2009]; [11,11-2H2] linoleic acid, 0.83, wild-type PAI [Liavonchanka 2009]; 0.16 s-1 for linoleic acid (mutant R88S/F193A) [Liavonchanka 2009]; 0.33 s-1 for linoleic acid (mutant F193A) [Liavonchanka 2009]; 2.93 s-1 for linoleic acid (mutant R88S) [Liavonchanka 2009]; 4.37 s-1 for linoleic acid (wild-type PAI) [Liavonchanka 2009]
Variants in Cutibacterium acnes: F168G/G169F (inactive mutant) [Liavonchanka 2009]; F168L (inactive mutant) [Liavonchanka 2009]; F193A (mutant) [Liavonchanka 2009]; R88A (inactive mutant) [Liavonchanka 2009]; R88S (mutant) [Liavonchanka 2009]; R88S/F193A (mutant) [Liavonchanka 2009]
pH optimum in Cutibacterium acnes: 7.5 (activity and kinetic assay) [Liavonchanka 2009]
Temperature optimum in Cutibacterium acnes: 25 °C (kinetic assay) [Liavonchanka 2009]
Cloning in Cutibacterium acnes: into the vector pGEX-6P-1 for expression in Escherichia coli cells [Liavonchanka 2009]

Enzyme: EC 5.3.3.13: polyenoic fatty acid isomerase.
Class: Isomerases > Intramolecular oxidoreductases > Transposing C=C bonds
Synonyms: eicosapentaenoate cis-DELTA5,8,11,14,17-eicosapentaenoate cis-DELTA5-trans-DELTA7,9-cis-D14,17 isomerase, PAI, PFI, polyunsaturated fatty acid double bond isomerase, polyunsaturated fatty acid isomerase, PUFA double bond isomerases
Protein in Ptilota filicina: temperate red alga from the Oregon coast [Wise 1994]; studied in [Wise 1996, Zheng 2002a, Gerwick 1997, Liavonchanka 2008]; Oregon red marine alga [Wise 1997]; Q8W257 [Zheng 2002b]
Names used in Ptilota filicina: polyunsaturated fatty acid isomerase [Wise 1996]; polyunsaturated fatty acid double bond isomerase [Liavonchanka 2008]; PUFA double bond isomerases [Liavonchanka 2008]
Protein in Cutibacterium acnes: studied in [Liavonchanka 2009]
Names used in Cutibacterium acnes: PAI [Liavonchanka 2009]; polyunsaturated fatty acid double bond isomerase [Liavonchanka 2009]

References:
[Wise 1994] Wise, M.L.; Hamberg, M.; Gerwick, W.H. Biosynthesis of conjugated fatty acids by a novel isomerase from the red marine alga Ptilota filicina (1994), Biochemistry, 33, 15223-15232.
[Wise 1996] Wise, M.L.; Soderstrom, K.; Murray, T.F.; Gerwick, W.H. Synthesis and cannabinoid receptor binding activity of conjugated triene anandamide, a novel eicosanoid (1996), Experientia, 52, 88-92.
[Wise 1997] Wise, M.L.; Rossi, J.; Gerwick, W.H. Binding site characterization of polyenoic fatty-acid isomerase from the marine alga Ptilota filicina (1997), Biochemistry, 36, 2985-2992.
[Zheng 2002a] Zheng, W.; Wise, M.L.; Wyrick, A.; Metz, J.G.; Yuan, L.; Gerwick, W.H. Polyenoic fatty-acid isomerase from the marine red alga Ptilota filicina: protein characterization and functional expression of the cloned cDNA (2002), Arch. Biochem. Biophys., 402, 11-20.
[Gerwick 1997] Gerwick, W.H.; Wise, M.L.; Soderstrom, K.; Murray, T.F. Biosynthesis and cannabinoid receptor affinity of the novel eicosanoid, conjugated triene anandamide (1997), Adv. Exp. Med. Biol., 407, 329-334.
[Zheng 2002b] Zheng, W.; Wise, M.L.; Wyrick, A.; Metz, J.G.; Yuan, L.; Gerwick, W.H. Polyenoic fatty acid isomerase from the marine alga Ptilota filicina: protein characterization and functional expression of the cloned cDNA (2002), Arch. Biochem. Biophys., 401, 11-20.
[Liavonchanka 2008] Liavonchanka, A.; Feussner, I. Biochemistry of PUFA double bond isomerases producing conjugated linoleic acid (2008), ChemBioChem, 9, 1867-1872.
[Liavonchanka 2009] Liavonchanka, A.; Rudolph, M.G.; Tittmann, K.; Hamberg, M.; Feussner, I. On the mechanism of a polyunsaturated fatty acid double bond isomerase from Propionibacterium acnes (2009), J. Biol. Chem., 284, 8005-8012.